Reaction: hydroxypyruvate aldose-ketose-isomerase
KEGG reaction R01394

Equation:
Hydroxypyruvate <=> 2-Hydroxy-3-oxopropanoate

Compounds:
* Hydroxypyruvate (C00168, C3H4O4)
* 2-Hydroxy-3-oxopropanoate (C01146, C3H4O4)

Substrate-product pairs:
* Hydroxypyruvate / 2-Hydroxy-3-oxopropanoate (RC00511)

Pathways:
* Glyoxylate and dicarboxylate metabolism (map00630)
* Metabolic pathways (map01100)

Enzymes:
* hydroxypyruvate isomerase (EC 5.3.1.22)

Orthologs:
* hydroxypyruvate isomerase (hyi, gip, K01816): human HYI; E. coli hyi

Cross-references:
* RHEA: 11955
